Organism: Mus musculus
Source: iPTMnet
Note: the organism is that of the substrates

Substrates (phosphorylation sites) (1):
- Cdk1 (cyclin dependent kinase 1): Y15 (UniProt); PMID 16169490

Enzyme: WEE2
